Organism: Mus musculus
Source: PhosphoSitePlus regulatory sites

Modified sites with a known effect (2):
- S15 phosphorylation: FSLLRSPsWEPFRDW | function: activity, induced; intracellular localization | process: apoptosis, induced | protein binding: PKCD (effect not reported) | PMID 15731106
- S86 phosphorylation: RALNRQLsSGVSEIR | function: activity, induced; intracellular localization | process: apoptosis, inhibited | PMID 15731106

Protein: Hspb1 (heat shock protein family B (small) member 1)
Protein type: Chaperone; Heat shock protein; Motility/polarity/chemotaxis; SUMO LIGASE; SUMO ligase
UniProt: P14602
